MNXR162281: Pantothenate Sodium Symporter Ii

Reaction: (R)-pantothenate [side 1] + H(+) [side 1] + Na(+) [side 1] + ADP [side 1] + phosphate [side 1] = (R)-pantothenate [side 2] + Na(+) [side 2] + ATP [side 1] + H2O [side 1]
Mass and charge balanced. Transport between compartments.
Compounds:
- (R)-pantothenate (MNXM1371612; chebi:29032), C9H16NO5, charge -1, SMILES CC(C)(CO)[C@@H](O)C(=O)NCCC(=O)[O-]
- H(+) (MNXM1; mnx:PROTON), H, charge 1, SMILES [H+]
- Na(+) (MNXM27; chebi:29101), Na, charge 1, SMILES [Na+]
- ADP (MNXM40333; chebi:456216), C10H12N5O10P2, charge -3, SMILES NC1=NC=NC2=C1N=CN2[C@@H]1O[C@H](COP(=O)([O-])OP(=O)([O-])[O-])[C@@H](O)[C@H]1O
- phosphate (MNXM9; chebi:43474), HO4P, charge -2, SMILES [H]OP(=O)([O-])[O-]
- ATP (MNXM3; chebi:30616), C10H12N5O13P3, charge -4, SMILES NC1=NC=NC2=C1N=CN2[C@@H]1O[C@H](COP(=O)([O-])OP(=O)([O-])OP(=O)([O-])[O-])[C@@H](O)[C@H]1O
- H2O (WATER; mnx:WATER), H2O, charge 0, SMILES [H]O[H]

The same reaction in each source database:
- BiGG PNTOt5_1 (Pantothenate Sodium Symporter Ii): ADP C10H12N5O10P2 [cytosol] + H+ [cytosol] + Sodium [cytosol] + Phosphate [cytosol] + (R)-Pantothenate [cytosol] = ATP C10H12N5O13P3 [cytosol] + H2O H2O [cytosol] + Sodium [extracellular] + (R)-Pantothenate [extracellular]
- VMH PNTOt5: Water [cytosol] + ATP [cytosol] + Sodium [extracellular] + (R)-Pantothenate [extracellular] => h [cytosol] + ADP [cytosol] + hydrogenphosphate [cytosol] + Sodium [cytosol] + (R)-Pantothenate [cytosol]
